SMARCD3
Type: protein
Organism: Homo sapiens
Identifier: Q6STE5
Protein name: SWI/SNF-related matrix-associated actin-dependent regulator of chromatin subfamily D member 3

Curated causal relations that act on it:
1. MYOD1 (Myoblast determination protein 1) up-regulates SMARCD3 by binding.
  Evidence (PMID 15870273; Homo sapiens): This suggests a novel mechanism by which myod interacts with the promoter indirectly via pbx-1 and recruits chromatin-remodeling enzymes, which then facilitate the binding of myod and other regulators. Demonstration of physical interactions between brg1 and myod and brg1 and pbx support this conclusion
2. MAPK14 (Mitogen-activated protein kinase 14) up-regulates the activity of SMARCD3 by phosphorylation.
  Evidence (PMID 21902831; Homo sapiens): P38 phosphorylates the baf60 subunit of the swi-snf chromatin remodelling complex, and p38 recruits this complex to differentiation-specific loci.
3. PHF7 (E3 ubiquitin-protein ligase PHF7) is a component of SMARCD3.
  Evidence (PMID 33941892; Homo sapiens): Mechanistically, PHF7 localizes to cardiac super enhancers in fibroblasts, and through cooperation with the SWI/SNF complex, it increases chromatin accessibility and transcription factor binding at these sites. Furthermore, PHF7 recruits cardiac transcription factors to activate a positive transcriptional autoregulatory circuit in reprogramming. PHF7 interacts with SMARCD3 to promote reprogramming.